A human disease entry

## Drugs
Fluoxetine hydrochloride
Lisdexamfetamine dimesylate

The disease described above: Eating Disorders
KEGG disease H01703
Category: Mental and behavioural disorder

Eating disorders, which include anorexia nervosa (AN), bulimia nervosa (BN), and binge eating disorder (BED), are disorders defined by disturbances in eating behavior. Anorexia nervosa (AN) is the oldest recognized eating disorder. The salient features of this eating disorder are a relentless pursuit of thinness, accompanied by a fear of becoming fat despite being markedly underweight. In women, anorexia nervosa is associated with global endocrine dysregulation, including hypothalamic-pituitary axis dysfunction and alterations in adipokine and appetite regulating hormone levels. Bulimia nervosa (BN) is defined by eating behaviors that include episodes of binge eating which are followed by recurrent self-induced vomiting performed in an attempt to avoid weight gain from the caloric overload. Binge eating disorder (BED) is currently characterized by recurrent episodes of binge eating occurring at least twice a week for 6 months or longer. In contrast to bulimia nervosa, there are no inappropriate compensatory behaviors such as vomiting. Eating disorders frequently develop during adolescence or early adulthood, but some studies have reported their onset during childhood or later in adulthood. There is growing evidence supporting a multifactorial etiology that includes genetic, neurochemical, and physiological components for eating disorders above and beyond the more conventional theories based on psychological and sociocultural factors. Brain-derived neurotrophic factor (BDNF) plays a critical role in regulating nerves in the brain. Recent studies have provided evidence that BDNF also plays a role in regulating eating behaviors. In addition, an association between the BDNF gene polymorphism and eating disorders has been demonstrated. Other genetic risk factors for eating disorders have also been reported.

## Subgroups
Anorexia nervosa
Bulimia nervosa
Binge eating disorder

## Classification
Human diseases in ICD-11 classification > 06 Mental, behavioural or neurodevelopmental disorders > Feeding or eating disorders > 6B8Y  Other specified feeding or eating disorders

## Cross-references
ICD-11: 6B8Y
MeSH: D001068
OMIM: 606788 607499

## References
Heaner MK and Walsh BT. A history of the identification of the characteristic eating disturbances of Bulimia Nervosa, Binge Eating Disorder and Anorexia Nervosa. Appetite 65:185-8 (2013) doi:10.1016/j.appet.2013.01.005
Ribases M et al. Met66 in the brain-derived neurotrophic factor (BDNF) precursor is associated with anorexia nervosa restrictive type. Mol Psychiatry 8:745-51 (2003) doi:10.1038/sj.mp.4001281
Atalayer D et al. Ghrelin and eating disorders. Prog Neuropsychopharmacol Biol Psychiatry 40:70-82 (2013) doi:10.1016/j.pnpbp.2012.08.011
Yilmaz Z et al. The role of leptin, melanocortin, and neurotrophin system genes on body weight in anorexia nervosa and bulimia nervosa. J Psychiatr Res 55:77-86 (2014) doi:10.1016/j.jpsychires.2014.04.005
Koronyo-Hamaoui M et al. CAG repeat polymorphism within the KCNN3 gene is a significant contributor to susceptibility to anorexia nervosa: a case-control study of female patients and several ethnic groups in the Israeli Jewish population. Am J Med Genet B Neuropsychiatr Genet 131B:76-80 (2004) doi:10.1002/ajmg.b.20154
Bergen AW et al. Candidate genes for anorexia nervosa in the 1p33-36 linkage region: serotonin 1D and delta opioid receptor loci exhibit significant association to anorexia nervosa. Mol Psychiatry 8:397-406 (2003) doi:10.1038/sj.mp.4001318
